1-deoxy-D-xylulose 5-phosphate biosynthesis in Burkholderia thailandensis (strain ATCC 700388 / DSM 13276 / CCUG 48851 / CIP 106301 / E264)

Class: Metabolic intermediate biosynthesis

Sub-pathway: 1-deoxy-D-xylulose 5-phosphate from D-glyceraldehyde 3-phosphate and pyruvate
Step 1 of 1: 1-deoxy-D-xylulose-5-phosphate synthase, gene dxs (BTH_II0614), UniProt Q2T7N5, EC 2.2.1.7
  D-glyceraldehyde 3-phosphate + pyruvate + H(+) = 1-deoxy-D-xylulose 5-phosphate + CO2 [RHEA:12605]
  Cofactors: Mg(2+), thiamine diphosphate
  Evidence for the pathway: by sequence model
